MNXR140524: Aromatic amino acid aminotransferase tyrosine

Reaction: 3-(4-hydroxyphenyl)pyruvate + L-phenylalanine = 3-phenylpyruvate + L-tyrosine
Mass and charge balanced.
EC numbers: 2.6.1.57 (aromatic-amino-acid transaminase)

The same reaction in each source database:
- BiGG aratyr3 (Aromatic amino acid aminotransferase tyrosine): 3-(4-Hydroxyphenyl)pyruvate + L-Phenylalanine = Phenylpyruvate + L-Tyrosine
- MetaCyc RXN-15200: L-tyrosine + 3-phenyl-2-oxopropanoate <=> 3-(4-hydroxyphenyl)pyruvate + L-phenylalanine
- ModelSEED rxn11201 (Aminotransferase; rll_32): L-Phenylalanine + p-hydroxyphenylpyruvate = L-Tyrosine + Phenylpyruvate
